Organism: Homo sapiens

Components:
calcium(2+) (CHEBI:29108)
LALBA (Alpha-lactalbumin, UniProt P00709)
B4GALT1 (Beta-1,4-galactosyltransferase 1, UniProt P15291-2)

Rhea reactions: 2.4.1.22
Reactome: R-HSA-5653885
Evidence: physical interaction evidence used in manual assertion (ECO:0000353); wwpdb:4L41
References: PMID 34125364

Complex: Lactose synthase complex
Complex Portal accession: CPX-2811

Catalyzes the production of lactose, the primary carbohydrate in milk, in the lactating mammary gland. The complex forms in the Golgi apparatus and transfers D-galactose (derived from UDP-galactose) to the OH-4 position of glucose forming a beta-1-4 glycosidic bond to create lactose.

Properties: B4GALT1 resides in the Golgi in its inactive conformation. UDP-gal binds the N-terminus of B4GALT1 causing a conformational shift to its active state, revealing the LALBA binding site. Binding of LACTA to B4GALT1 increases the preference of B4GALT1 for glucose by 1000-fold. The dissociation of Lactose and LALBA from B4GALT1 causes its return to its inactive conformation.

Gene Ontology: Golgi membrane (GO:0000139); lactose synthase activity (GO:0004461); lactose biosynthetic process (GO:0005989)